Organism: Pseudomonas aeruginosa PAO1
Location: Cytoplasmic Membrane
General function: lipopolysaccharide core region biosynthetic process
Specific function: transferase activity, transferring acyl groups other than amino-acyl groups, transferase activity, transferring acyl groups

Reactions:
a dodecanoyl-[acp] + α-Kdo-(2->4)-α-Kdo-(2->6)-lipid IV A => a holo-[acyl-carrier protein] + α-Kdo-(2->4)-α-Kdo-(2->6)-(lauroyl)-lipid IV A
a dodecanoyl-[acp] + α-Kdo-(2->4)-α-Kdo-(2->6)-lipid IVA => a holo-[acyl-carrier protein] + α-Kdo-(2->4)-α-Kdo-(2->6)-(lauroyl)-lipid IVA

Gene Ontology:
Component: integral component of membrane; Gram-negative-bacterium-type cell wall
Function: transferase activity, transferring acyl groups other than amino-acyl groups; transferase activity, transferring acyl groups
Process: lipopolysaccharide core region biosynthetic process

Protein: probable lauroyl acyltransferase (PA3242); also called htrB